Metabolic pathway analysis
An Integrated Fecal Microbiome and Metabolomics in T2DM Rats Reveal Antidiabetes Effects from Host-Microbial Metabolic Axis of EtOAc Extract from Sophora flavescens. Jing Shao, et al. Oxid Med Cell Longev. 2020;2020:1805418. PMC7273480, F9

The metabolic pathway analysis. (a) The main metabolic pathways according to the MetaboAnalyst. (b) Amino acid metabolism and (c) the level of metabolites involved in amino acid metabolism. (d) Lipid metabolism and (e) the level of metabolites involved in lipid metabolism. (f) Carbohydrate and nucleotide metabolism and (g) the level of metabolites involved in carbohydrate and nucleotide metabolism. The blue rectangle represents being downregulated in the eighth week, and the red rectangle represents being upregulated in the eighth week. In the expression of the level of metabolites, the ordinate represented the peak area. # indicates a significant change between the control and model groups: #p < 0.05, ##p < 0.01; ∗ indicates a significant change between the model and SFE groups: ∗p < 0.05, ∗∗p < 0.01.

Text mining of the figure suggests these Homo sapiens genes: SI, MOK, SHE
